Reaction: 4(S)-hydroperoxy-17(S)-hydroxydocosahexaenoic acid = 4(5)-epoxy-17S-hydroxy-docosahexaenoate + H(+) + H2O
Mass and charge balanced.

The same reaction in each source database:
- MetaCyc: (4S,17S)-17-hydroxy-4-hydroperoxydocosahexaenoate => 4(5)-epoxy-17S-hydroxy-docosahexaenoate + H2O
- ModelSEED: (4S,5E,7Z,10Z,13Z,15E,17S,19Z)-4-hydroperoxy-17-hydroxydocosa-5,7,10,13,15,19-hexaenoate = H2O + 4(5)-epoxy-17S-hydroxy-docosahexaenoate

Names: arachidonate 5-lipoxygenase
EC numbers: 1.13.11.34 (arachidonate 5-lipoxygenase)
Source identifiers: MetaCyc RXN66-513, ModelSEED rxn45697
MetaNetX MNXR123779
